# Ncoa2-RXRA-VDR complex
Organism: Mammalia
Source: CORUM 5.0

Subunits:
Ncoa2
RXRA
VDR